Target: STIP1 homology and U-box containing protein 1
Class: enzyme
Family: E3 ubiquitin ligase components
Genes: human STUB1; mouse Stub1; rat Stub1

Ligands:
peptide 22d (inhibitor, binding; pKd 6.3; human; PMID 35853179)